UBE2D3 (ubiquitin-conjugating enzyme E2D 3)
Signalling relations curated in SPIKE. Organism: Homo sapiens.

Upstream: MYC inhibits (-) UBE2D3 by transcription regulation. MYC putative target genes [Zeller 2006, PMID 17093053]
Downstream: UBE2D3 activates (+) NFKB1 by ubiquitination [Orian 2000, PMID 10835356]
Downstream: UBE2D3 inhibits (-) NFKBIA by ubiquitination [Gonen 1999, PMID 10329681]
Downstream: UBE2D3 activates (+) BRCA1 by physical interaction [Greenberg 2008, PMID 18369654]
Interacts with: RNF114 (Y2H) [PMID 19549727]; UBE4A (Y2H) [PMID 19690564]; BFAR (Y2H) [PMID 19549727]; TRIM39 (IP) [PMID 16189514]; AMFR (Y2H) [PMID 19690564]; TRIM35 (Y2H) [PMID 19549727]; TRIM31 (Y2H) [PMID 19549727]; ARF6 (Y2H) [PMID 17145710]; SIAH1 (Y2H) [PMID 19549727]; RNF10 (Y2H) [PMID 19549727]; UBOX5 (Y2H) [PMID 19549727]; XIAP (Y2H) [PMID 19549727]; PRKAB1 (Y2H) [PMID 17145710, 17353931]; TRIM2 (Y2H) [PMID 19549727]; LRSAM1 (Y2H) [PMID 19549727]; RNF103 (Y2H) [PMID 19690564]; RFWD3 (Y2H) [PMID 19549727]; MUL1 (Y2H) [PMID 19690564]; MARCHF3 (Y2H) [PMID 19549727]; TRIM63 (Y2H) [PMID 19549727]; CNOT4 (Y2H) [PMID 19690564]; ARIH2 (Y2H) [PMID 19549727]; RNF4 (Y2H) [PMID 19549727]; RNF126 (IP) [PMID 16189514]; BRCA1 (IP) [PMID 16713569]
Interacts with: RNF14 (Y2H) [PMID 19549727]; CSH1 (Y2H) [PMID 17145710]; TRIM27 (Y2H) [PMID 19549727]; TRIM8 (Y2H) [PMID 19549727]; ZNRF1 (Y2H) [PMID 19549727]; TRIM26 (Y2H) [PMID 19549727]; TOPORS (Y2H) [PMID 19690564]; MAP3K1 (Y2H) [PMID 19690564]; MID1 (Y2H) [PMID 19549727]; RNF167 (Y2H) [PMID 19690564]; DTX3L (Y2H) [PMID 19549727]; UBE3A (IP) [PMID 16713569]; RING1 (Y2H) [PMID 19549727]; RNF11 (Y2H) [PMID 19549727]; TRAF6 (Y2H) [PMID 17145710, 17353931]; UHRF2 (Y2H) [PMID 19690564]; VHL (Y2H) [PMID 17145710]; ZNF385A (Y2H) [PMID 19690564]; CSPG4 (Y2H) [PMID 14667819]; RNF181 (Y2H) [PMID 19690564]; RSPRY1 (Y2H) [PMID 19549727]; MEX3B (IP) [PMID 16169070]; TRIM17 (Y2H) [PMID 19549727]; CADPS2 (Y2H) [PMID 19690564]; RNF5 (IP) [PMID 14667819, 16189514]
Interacts with: HLA-B (Y2H) [PMID 17145710, 17353931]; BIRC8 (Y2H) [PMID 19549727]; BRIX1 (Y2H) [PMID 19549727]; NCKIPSD (Y2H) [PMID 19690564]; CHFR (Y2H) [PMID 19549727]; DZIP3 (Y2H) [PMID 19549727]; MGRN1 (Y2H) [PMID 19549727]; PJA2 (Y2H) [PMID 19690564]; ZNRF4 (Y2H) [PMID 19690564]; BAP1 (Y2H) [PMID 19549727]; TRIM25 (Y2H) [PMID 19549727]; TRIM5 (Y2H) [PMID 19549727]; DTX3 (Y2H) [PMID 19549727]; RLIM (Y2H) [PMID 19549727]; OTUB1 (Y2H) [PMID 19549727]; MKRN3 (Y2H) [PMID 19549727]; RNF115 (Y2H) [PMID 19690564]